Variant: PTS deficiency
KEGG variant 5805v1, Homo sapiens
Type: Loss of function
Gene: PTS  6-pyruvoyl tetrahydrobiopterin synthase

## Variations
  mutations; OmimVar: 612719

## Networks
  Phenylalanine and tyrosine metabolism (nt06016)

## Diseases
  Phenylketonuria (H00167)

## References
  Thony B et al. Hyperphenylalaninemia due to defects in tetrahydrobiopterin metabolism: molecular characterization of mutations in 6-pyruvoyl-tetrahydropterin synthase. Am J Hum Genet 54:782-92 (1994) PMID:8178819
